Organism: Homo sapiens
Category: Drug Action

Compounds and other labels in the diagram
Choline

Pathway: Choline C-11 Drug Metabolism Action Pathway (PW146199)